A compound

## Properties
  Formula: C19H32O2
  Exact mass: 292.2402
  Mol weight: 292.46

## Reactions
  this compound + NAD+ <=> Dihydrotestosterone + NADH + H+ (R04330, EC 1.1.1.239, 1.1.1.357)
  this compound + NADP+ <=> Dihydrotestosterone + NADPH + H+ (R08963, EC 1.1.1.357, 1.1.1.50)
  this compound + NAD+ <=> Androsterone + NADH + H+ (R13039, EC 1.1.1.51, 1.1.1.-)
  Androsterone + NADPH + H+ <=> this compound + NADP+ (R13219, EC 1.1.1.51, 1.1.1.64)

## Pathways
  Steroid hormone biosynthesis (map00140)
  Metabolic pathways (map01100)

## Modules
  C19-Steroid hormone biosynthesis (androgen backdoor pathway), pregnenolone => androsterone => dihydrotestosterone (M00977)

## Classification
  Lipids > ST  Sterol lipids > ST02 Steroids > ST0202 C19 steroids (androgens) and derivatives

This compound is Androstan-3alpha,17beta-diol.
KEGG compound C03852
Also called: 5alpha-Androstan-3alpha,17beta-diol

## Cross-references
  PubChem: 6589
  ChEBI: 18011
  LIPIDMAPS: LMST02020052
  J-GLOBAL: J58.218B
